Set: MOROHASHI_META-ANALYSIS_GL1DM_24H_UP
Species: Arabidopsis thaliana
Database: PlantGSEA
Description: Up-regulated genes from meta-analysis (q<0.05) by GL1DM 24hrs (Table S 2 PubmedID:19247443)

Position-dependent cell fate determination and pattern formation are unique aspects of the development of plant structures. The establishment of single-celled leaf hairs (trichomes) from pluripotent epidermal (protodermal) cells in Arabidopsis provides a powerful system to determine the gene regulatory networks involved in cell fate determination. To obtain a holistic view of the regulatory events associated with the differentiation of Arabidopsis epidermal cells into trichomes, we combined expression and genome-wide location analyses (ChIP-chip) on the trichome developmental selectors GLABRA3 (GL3) and GLABRA1 (GL1), encoding basic helix-loop-helix (bHLH) and MYB transcription factors, respectively. Meta-analysis was used to integrate genome-wide expression results contrasting wild type and gl3 or gl1 mutants with changes in gene expression over time using inducible versions of GL3 and GL1. This resulted in the identification of a minimal set of genes associated with the differentiation of epidermal cells into trichomes. ChIP-chip experiments, complemented by the targeted examination of factors known to participate in trichome initiation or patterning, identified about 20 novel GL3/GL1 direct targets. In addition to genes involved in the control of gene expression, such as the transcription factors SCL8 and MYC1, we identified SIM (SIAMESE), encoding a cyclin-dependent kinase inhibitor, and RBR1 (RETINOBLASTOMA RELatED1), corresponding to a negative regulator of the cell cycle transcription factor E2F, as GL3/GL1 immediate targets, directly implicating these trichome regulators in the control of the endocycle. The expression of many of the identified GL3/GL1 direct targets was specific to very early stages of trichome initiation, suggesting that they participate in some of the earliest known processes associated with protodermal cell differentiation. By combining this knowledge with the analysis of genes associated with trichome formation, our results reveal the architecture of the top tiers of the hierarchical structure of the regulatory network involved in epidermal cell differentiation and trichome formation
Authors: Liming Lai and Xijin Ge
Collection: Literature

Genes (296):
ABA1, ABCB21, ABCG1, ABCI7, ABF3, ACD2, ACT11, AIR9, AKR2, ALDH11A3, AMT1;1, ANNAT1, ANNAT3, AOP3, AOR, APG1, APL3, ARFB1A, ARGAH1, ARGAH2, ASPGB1, AT1G03560, AT1G04350, AT1G08610, AT1G08750,
AT1G15810, AT1G19650, AT1G21830, AT1G27540, AT1G27580, AT1G32700, AT1G32920, AT1G34380, AT1G47740, AT1G49380, AT1G49500, AT1G50290, AT1G50450, AT1G63840, AT1G64680, AT1G65220, AT1G66100, AT1G66130, AT1G66180, AT1G67360, AT1G67920, AT1G67950, AT1G70100, AT1G70790, AT1G71480,
AT1G72180, AT1G72790, AT1G75730, AT1G75760, AT1G75900, AT1G79600, AT2G05830, AT2G16990, AT2G24420, AT2G32040, AT2G32240, AT2G32450, AT2G35155, AT2G35840, AT2G37240, AT2G37750, AT2G38370, AT2G39580, AT2G41890, AT2G44120, AT2G44130, AT2G44140, AT2G44420, AT3G02690, AT3G04650,
AT3G06410, AT3G07300, AT3G08530, AT3G09050, AT3G11130, AT3G12685, AT3G12930, AT3G13310, AT3G15770, AT3G18190, AT3G19480, AT3G19680, AT3G21300, AT3G22060, AT3G22104, AT3G22750, AT3G24190, AT3G26070, AT3G26080, AT3G29185, AT3G30300, AT3G43740, AT3G46210, AT3G46960, AT3G48640,
AT3G50550, AT3G50790, AT3G59300, AT3G60370, AT3G60810, AT3G60860, AT4G01400, AT4G02340, AT4G03140, AT4G08580, AT4G10480, AT4G11000, AT4G13505, AT4G13800, AT4G19420, AT4G19670, AT4G22720, AT4G23620, AT4G24175, AT4G27240, AT4G28740, AT4G30620, AT4G32190, AT4G33660, AT4G33670,
AT4G38540, AT5G01210, AT5G01215, AT5G03900, AT5G09670, AT5G11000, AT5G11410, AT5G12350, AT5G12980, AT5G13770, AT5G14120, AT5G14450, AT5G17900, AT5G18310, AT5G19500, AT5G19850, AT5G23690, AT5G24970, AT5G25100, AT5G26830, AT5G38520, AT5G39980, AT5G40600, AT5G40660, AT5G42310,
AT5G44020, AT5G44680, AT5G45170, AT5G46420, AT5G48340, AT5G50030, AT5G51140, AT5G53080, AT5G54630, AT5G57250, AT5G58120, AT5G59130, AT5G59900, AT5G63520, AT5G66950, ATB' DELTA, BAM5, BAM6, BBX27, BEH2, BPC2, BPG2, CAC3, Cand1, CAT2,
CCB1, CFM3A, CFM3B, CHLM, CLC-A, COBL2, CPSRP54, cPT4, CRR28, CRS1, CSLD2, CUL1, CWLP, CXIP2, CYP72A11, DCP2, DG1, DiT1, DiT2.2, DTX35, ECT2, EIN3, EMB1241, emb1967, EMB2369,
emb2458, EXL2, EXL5, FIM1, FLA13, FTSH1, FTSH8, G3Pp4, G6PD1, G6PD4, GA2OX6, GASA1, GATA1, GATL7, GBSS1, GC6, GLU1, GSTU16, HK2, HON4, Hop1, HR4, HSFA7A, INV-E, IQD14,
J11, KEA2, KLCR2, LACS3, LAZ1, LCAT3, Lhca5, LRS1, LWD2, MBD10, MES12, MPK19, MPK9, MRL7-L, MSH2, MSL6, MUB4, MUG7, MYB4, NAC6, NADP-ME4, NAP1;2, NAR1, NPGR1, NTRC,
NUDT11, NUDX27, OCP3, OST1, PAA1, PAP1, PATL1, PCR1, PCR2, PDE338, PDIL1-5, PDIL1-6, PK1B, PME31, PnsB2, PnsB5, PTAC14, REV3, ROP2, RP1, RPP4, SBI1, SCAMP4, scpl42, SCY2,
SD2-5, SRT2, SUC2, SULA, SULTR4;2, THE1, TI2, TMK1, TRANS11, TSBtype2, TUA3, TUA5, TUB4, UGT80B1, UPB1, VTE1, WNK4, WRKY8, WSIP2, XTH24, XXT5
